Pathway: lipoprotein biosynthesis (diacylglyceryl transfer)
Organism: Mycoplasmoides gallisepticum (strain R(low / passage 15 / clone 2)) (Mycoplasma gallisepticum)

Class: Protein modification

Member: Phosphatidylglycerol--prolipoprotein diacylglyceryl transferase, gene lgt (MYCGA7150), UniProt Q7NAE3, EC 2.5.1.145
  L-cysteinyl-[prolipoprotein] + a 1,2-diacyl-sn-glycero-3-phospho-(1'-sn-glycerol) = an S-1,2-diacyl-sn-glyceryl-L-cysteinyl-[prolipoprotein] + sn-glycerol 1-phosphate + H(+) [RHEA:56712]
  Location: Cell membrane; Multi-pass membrane protein
  Function: Catalyzes the transfer of the diacylglyceryl group from phosphatidylglycerol to the sulfhydryl group of the N-terminal cysteine of a prolipoprotein, the first step in the formation of mature lipoproteins.
  Evidence for the pathway: by sequence model
